Caption: xCT-based therapeutic strategies. Strategies to target cancer cells with high xCT expression. (1) Direct inhibition of xCT; or by targeting xCT-associated metabolic vulnerabilities using (2) GLUT inhibitors and (3) glutaminase inhibitors (CB-839). PPP: pentose phosphate pathway; α-KG: α-ketoglutarate
Paper: A xCT role in tumour-associated ferroptosis shed light on novel therapeutic options. Daniela Criscuolo, et al. Explor Target Antitumor Ther. 2022;3(5):570-581. PMC9630094, F1
Pathway figure: XCT role in tumour-associated ferroptosis shed light on novel therapeutic options
